Pyomelanin Synthesis in Alternaria alternata Inhibits DHN-Melanin Synthesis and Decreases Cell Wall Chitin Content and Thickness
Pyomelanin Synthesis in Alternaria alternata Inhibits DHN-Melanin Synthesis and Decreases Cell Wall Chitin Content and Thickness. Chantal Fernandes, et al. Front Microbiol. 2021;12:691433. PMC8430343, F9

Regulation of pyomelanin synthesis in A. alternata. Here, we report that when A. alternata is grown in MM medium, no precursor of HGA is present, thus there is no formation of pyomelanin and the DHN-melanin pigment is formed. In MMT medium, L-tyrosine leads the production of large concentrations of HGA that accumulates in the cell and is released into the medium leading to the formation of pyomelanin. There is inhibition of DHN-melanin synthesis. The fungus turns brown. In MMP medium, L-phenylalanine, a L-tyrosine precursor is progressively converted into L-tyrosine by PhhA and also leads to the formation of HGA, but to a lower extent than with L-tyrosine supplemented into the medium. This is probably due to the progressive conversion of L-phenylalanine into L-tyrosine. As L-tyrosine is formed, it is converted into hydroxyphenylpyruvate that is then converted into HGA. This compound is degradated into fumarate and acetoacetate (catabolism of L-tyrosine pathway) leading, consequently to low HGA accumulation and efflux out of the cell and low pyomelanin formation. The DHN-melanin synthesis is inhibited leading to an albino-like phenotype.
